MNXR177425: RXN-9153.c

Reaction: trichloroethene + H2O = 2,2,2-trichloroethanol
Mass and charge balanced.
Compounds:
- trichloroethene (MNXM1198; chebi:16602), C2HCl3, charge 0, SMILES ClC=C(Cl)Cl
- H2O (WATER; mnx:WATER), H2O, charge 0, SMILES [H]O[H]
- 2,2,2-trichloroethanol (MNXM3152; chebi:28094), C2H3Cl3O, charge 0, SMILES OCC(Cl)(Cl)Cl

The same reaction in each source database:
- ModelSEED rxn25398 (RXN-9153.c): H2O + TCE = Trichloroethanol
